Category: Leukemia, Myelomonocytic, Chronic
Organism: Homo sapiens
Source: DisGeNet, disease

Members (11):
ARHGAP26, DNMT3A, ETV6, EZH2, KDM6A, KRAS, NRAS, PDGFRB, PTPN11, SETBP1, TET2